Sodium-dependent glucose transporter SGLT-I (UniProt Q95JG8, BMDBP02158)

Organism: Bos taurus
Type: enzyme
General function: Involved in glucose:sodium symporter activity

Associated metabolites:
D-Glucose; Sodium